Receptor: CRK19
Organism: Arabidopsis thaliana
Protein name: Cysteine-rich receptor-like protein kinase 19

Ligands in cell-cell communication lists:
1. PAP3 (Purple acid phosphatase 3): listed by PlantPhoneDB; from IntAct; from BIOGRID